Pathway figure: Comprehensive Overview of AI-Driven Virtual Cell Models in Preclinical Research
Paper: AI-driven virtual cell models in preclinical research: technical pathways, validation mechanisms, and clinical translation potential. Chunyu Ma, et al. NPJ Digit Med. 2026;9(NA). PMC12789685, F1

Caption: This figure systematically illustrates the entire lifecycle of AI-driven virtual cell models in preclinical research, encompassing technical pathways, validation mechanisms, application scenarios, as well as challenges and future directions in clinical translation. A Technical PathwaysMultimodal omics data (e.g., single-cell transcriptomics, spatial transcriptomics, proteomics) are integrated via advanced AI techniques—including deep generative models (e.g., UNAGI, scDiffusion), graph neural networks (e.g., DrugCell-GNN, GraphST), and physics-informed neural networks (e.g., BioPINN, VCBA)—to reconstruct cellular networks at subcellular, single-cell, and cell-population scales. Specialized platforms such as VCell (molecular/cellular level), PhysiCell (tissue level), and Chaste (organ level) enable multi-scale modeling, while foundation models like GeneFormer and State facilitate cross-level knowledge transfer from the gene/cell level to the organ and patient levels. B Validation MechanismsA two-tier validation framework is adopted: Computational Evaluation: Metrics such as distributional concordance, prediction accuracy, and uncertainty quantification are assessed using platforms like DepMap Portal and GEO.Experimental Validation: Predictions are verified via CRISPR assays, organoids (e.g., patient-derived intestinal organoids for toxicity testing), and organ-on-chip systems (e.g., hiPSC-CMs for cardiotoxicity prediction). For instance, a virtual cell model based on hiPSC-CMs accurately predicted doxorubicin-induced cardiotoxicity, consistent with clinical observations; VCBA-simulated hepatocyte mitochondrial toxicity matched in vitro experimental results. A closed-loop iteration of “computation→experiment→translation” ensures model robustness. C Application ScenariosVirtual cell models have diverse applications in preclinical research:Precision Drug Screening: Large-scale in silico screening of low-toxicity and high-efficacy compounds (e.g., million-compound virtual screening by the State model) and personalized drug response prediction (e.g., rare disease modeling integrated with digital twins).Mechanistic Inference: Elucidation of regulatory pathways (e.g., the role of NEUROD2 in pancreatic cell differentiation) and dynamic processes of drug-cell interactions.Reduction of Animal Experiments: Replacement of traditional animal models in toxicity and efficacy assessments (e.g., organoid-based antibody toxicity testing consistent with clinical reports). D Challenges and Future Directions in Clinical TranslationKey hurdles include regulatory ambiguity (e.g., FDA’s case-by-case IND review), data privacy (addressed by differential privacy and federated learning), intellectual property disputes, and algorithmic bias (mitigated by explainable AI tools like SHAP). Future developments will focus on standardization (e.g., SBML/CellML for model interoperability), interdisciplinary multi-scale integration (e.g., fusion of organoids, virtual cells, and digital twins), and international collaboration to advance clinical application. (Created in https://BioRender.com)
